# TENM2 (teneurin transmembrane protein 2)

Organism: Homo sapiens
Source: CollecTRI2
Regulator class: candidate transcription cofactor
Content: signed links from curated resources and from text mining of abstracts (ExTRI2); counts in brackets are statements of an increase or a decrease

Activated targets (1):
- SOX9 (SRY-box transcription factor 9): ExTRI2; PMID 32960451

Repressed targets (1):
- UCP1 (uncoupling protein 1): ExTRI2 (0 up, 2 down); PMID 28088466

Targets with no sign in the literature, given a positive sign by the database's default rules (3):
- EPHB1 (EPH receptor B1): ExTRI2; PMID 23884953
- FGF2 (fibroblast growth factor 2): ExTRI2; PMID 32960451
- RHOA (ras homolog family member A): ExTRI2; PMID 32960451
